N(6),N(6)-dimethyl-L-lysyl-[protein] + S-adenosyl-L-methionine = N(6),N(6),N(6)-trimethyl-L-lysyl-[protein] + S-adenosyl-L-homocysteine + H(+)
Rhea reaction RHEA:54200

Participants:
- N(6),N(6)-dimethyl-L-lysyl-[protein]: GENERIC:13827; reactive part N(6),N(6)-dimethyl-L-lysine residue (CHEBI:61976)
- S-adenosyl-L-methionine [S-adenosyl-L-methionine zwitterion]: CHEBI:59789; formula C15H23N6O5S, charge 1; SMILES C[S+](CC[C@H]([NH3+])C(=O)[O-])C[C@H]1O[C@@H](n2cnc3c(N)ncnc32)[C@H](O)[C@@H]1O
- N(6),N(6),N(6)-trimethyl-L-lysyl-[protein]: GENERIC:13826; reactive part N(6),N(6),N(6)-trimethyl-L-lysine residue (CHEBI:61961)
- S-adenosyl-L-homocysteine [S-adenosyl-L-homocysteine zwitterion]: CHEBI:57856; formula C14H20N6O5S, charge 0; SMILES Nc1ncnc2c1ncn2[C@@H]1O[C@H](CSCC[C@H]([NH3+])C(=O)[O-])[C@@H](O)[C@H]1O
- H(+) [hydron]: CHEBI:15378; formula H, charge 1; SMILES [H+]
Reaction SMILES (left to right): *N[C@@H](CCCC[NH+](C)C)C(*)=O.C[S+](CC[C@H]([NH3+])C(=O)[O-])C[C@H]1O[C@@H](N2C=NC3=C2N=CN=C3N)[C@H](O)[C@@H]1O>>*N[C@@H](CCCC[N+](C)(C)C)C(*)=O.NC1=NC=NC2=C1N=CN2[C@@H]1O[C@H](CSCC[C@H]([NH3+])C(=O)[O-])[C@@H](O)[C@H]1O.[H+]
Status: approved, chemically balanced.
Cross-references: KEGG R04867
Comment: RHEA:54200 part of RHEA:54192
General form of 2 reaction(s):
- N(6),N(6)-dimethyl-L-lysyl-[histone] + S-adenosyl-L-methionine = N(6),N(6),N(6)-trimethyl-L-lysyl-[histone] + S-adenosyl-L-homocysteine + H(+) (RHEA:21840)
- N(6),N(6)-dimethyl-L-lysyl-[citrate synthase] + S-adenosyl-L-methionine = N(6),N(6),N(6)-trimethyl-L-lysyl-[citrate synthase] + S-adenosyl-L-homocysteine + H(+) (RHEA:55552)

Enzymes curated in Swiss-Prot (12 proteins, 5 organisms):
- Homo sapiens (Human): EEF1AKMT4, EEF1A lysine methyltransferase 4 (P0DPD7; experimental; PMID:28520920); METTL21C, Protein-lysine methyltransferase METTL21C (Q5VZV1; experimental; PMID:32611769); EEF1AKMT3, EEF1A lysine methyltransferase 3 (Q96AZ1; physiological direction left-to-right; experimental; PMID:28108655, PMID:28663172)
- Mus musculus (Mouse): Eef1akmt3, EEF1A lysine methyltransferase 3 (D3YWP0; physiological direction left-to-right; by similarity); Eef1akmt4, EEF1A lysine methyltransferase 4 (P0DPE0; by similarity); Mettl21c, Protein-lysine methyltransferase METTL21C (Q8BLU2; by similarity); Prdm9, Histone-lysine N-methyltransferase PRDM9 (Q96EQ9; physiological direction left-to-right; experimental; PMID:28126738)
- Schizosaccharomyces pombe (strain 972 / ATCC 24843) (Fission yeast): clr4, Histone-lysine N-methyltransferase, H3 lysine-9 specific (O60016; experimental; PMID:28143796)
- Bos taurus (Bovine): EEF1AKMT3, EEF1A lysine methyltransferase 3 (A4FV98; physiological direction left-to-right; by similarity); METTL21C, Protein-lysine methyltransferase METTL21C (A6QP81; by similarity); EEF1AKMT4, EEF1A lysine methyltransferase 4 (P0DPE1; by similarity)
- Xenopus tropicalis (Western clawed frog) (Silurana tropicalis): eef1akmt3, EEF1A lysine methyltransferase 3 (Q28IN4; physiological direction left-to-right; by similarity)

Literature: PMID:28753426
